Compound: Cucurbitacin J
KEGG compound C08801

[Properties]
* Formula: C30H44O8
* Exact mass: 532.3036
* Mol weight: 532.6656

[Classification]
* Lipids > ST  Sterol lipids > ST01 Sterols > ST0101 Cholesterol and derivatives
* Phytochemical compounds > Terpenoids > Triterpenoids (C30) > Cucurbitanes

[Cross-references]
* CAS: 5979-41-9
* PubChem: 10994
* ChEBI: 3948
* LIPIDMAPS: LMST01010111
* KNApSAcK: C00003690
* 3DMET: B05293
* NIKKAJI: J8.321F
